L-glutamine(in) + Na(+)(in) = L-glutamine(out) + Na(+)(out)
Rhea reaction RHEA:68236

Left side:
- L-glutamine [L-glutamine zwitterion] (inside): CHEBI:58359; formula C5H10N2O3, charge 0; SMILES NC(=O)CC[C@H]([NH3+])C(=O)[O-]
- Na(+) [sodium(1+)] (inside): CHEBI:29101; formula Na, charge 1; SMILES [Na+]
Right side:
- L-glutamine [L-glutamine zwitterion] (outside): CHEBI:58359; formula C5H10N2O3, charge 0; SMILES NC(=O)CC[C@H]([NH3+])C(=O)[O-]
- Na(+) [sodium(1+)] (outside): CHEBI:29101; formula Na, charge 1; SMILES [Na+]
Reaction SMILES (left to right): NC(=O)CC[C@H]([NH3+])C(=O)[O-].[Na+]>>NC(=O)CC[C@H]([NH3+])C(=O)[O-].[Na+]
Status: approved, transport across a membrane, chemically balanced.
Cross-references: Reactome R-HSA-212642.3; Reactome R-HSA-352059.3; Reactome R-HSA-352108.3; Reactome R-HSA-352119.3; Reactome R-HSA-375473.3

Enzymes curated in Swiss-Prot (36 proteins, 10 organisms):
- Homo sapiens (Human): SLC6A19, Sodium-dependent neutral amino acid transporter B(0)AT1 (Q695T7; experimental; PMID:15286787, PMID:15286788); SLC38A4, Sodium-coupled neutral amino acid transporter 4 (Q969I6; physiological direction right-to-left; experimental; PMID:11414754, PMID:33928121); SLC38A2, Sodium-coupled neutral amino acid symporter 2 (Q96QD8; physiological direction right-to-left; by similarity); SLC6A17, Sodium-dependent neutral amino acid transporter SLC6A17 (Q9H1V8; by similarity); SLC38A1, Sodium-coupled neutral amino acid symporter 1 (Q9H2H9; physiological direction right-to-left; by similarity); SLC6A15, Sodium-dependent neutral amino acid transporter B(0)AT2 (Q9H2J7; experimental; PMID:16226721); SLC38A7, Sodium-coupled neutral amino acid transporter 7 (Q9NVC3; experimental; PMID:28416685)
- Mus musculus (Mouse): Slc6a15, Sodium-dependent neutral amino acid transporter B(0)AT2 (Q8BG16; experimental; PMID:16185194); Slc6a17, Sodium-dependent neutral amino acid transporter SLC6A17 (Q8BJI1; by similarity); Slc38a7, Sodium-coupled neutral amino acid transporter 7 (Q8BWH0; experimental; PMID:21511949, PMID:28416685); Slc38a2, Sodium-coupled neutral amino acid symporter 2 (Q8CFE6; physiological direction right-to-left; by similarity); Slc38a1, Sodium-coupled neutral amino acid symporter 1 (Q8K2P7; physiological direction left-to-right; experimental; PMID:11325958, PMID:17179157, PMID:27655909, PMID:32668809); Slc38a4, Sodium-coupled neutral amino acid transporter 4 (Q8R1S9; physiological direction right-to-left; experimental; PMID:12537539); Slc6a19, Sodium-dependent neutral amino acid transporter B(0)AT1 (Q9D687; experimental; PMID:15044460)
- Rattus norvegicus (Rat): Slc6a17, Sodium-dependent neutral amino acid transporter SLC6A17 (P31662; curator inference; PMID:18768736, PMID:19147495); Slc6a15, Sodium-dependent neutral amino acid transporter B(0)AT2 (Q08469; by similarity); Slc6a19, Sodium-dependent neutral amino acid transporter B(0)AT1 (Q2A865; by similarity); Slc38a7, Sodium-coupled neutral amino acid transporter 7 (Q6JWR2; by similarity); Slc38a4, Sodium-coupled neutral amino acid transporter 4 (Q9EQ25; physiological direction right-to-left; experimental; PMID:11118514); Slc38a2, Sodium-coupled neutral amino acid symporter 2 (Q9JHE5; physiological direction right-to-left; experimental; PMID:10747860, PMID:10811809, PMID:10859363, PMID:11756489, PMID:18832333); Slc38a1, Sodium-coupled neutral amino acid symporter 1 (Q9JM15; physiological direction right-to-left; experimental; PMID:10660562, PMID:11692272, PMID:11756489, PMID:12684517)
- Bos taurus (Bovine): SLC38A2, Sodium-coupled neutral amino acid symporter 2 (A2VE31; physiological direction right-to-left; by similarity); SLC38A7, Sodium-coupled neutral amino acid transporter 7 (A7E3U5; by similarity); SLC6A17, Sodium-dependent neutral amino acid transporter SLC6A17 (Q28001; by similarity); SLC6A15, Sodium-dependent neutral amino acid transporter B(0)AT2 (Q9XS59; by similarity)
- Danio rerio (Zebrafish) (Brachydanio rerio): slc38a2, Sodium-coupled neutral amino acid symporter 2 (Q5SPB1; physiological direction right-to-left; by similarity); slc38a7, Sodium-coupled neutral amino acid transporter 7 (Q6DEL1; by similarity)
- Gallus gallus (Chicken): SLC38A2, Sodium-coupled neutral amino acid symporter 2 (Q5F468; physiological direction right-to-left; by similarity)
- Pan paniscus (Pygmy chimpanzee) (Bonobo): SLC38A2, Sodium-coupled neutral amino acid symporter 2 (A1YG32; physiological direction right-to-left; by similarity)
- Pongo abelii (Sumatran orangutan) (Pongo pygmaeus abelii): SLC38A1, Sodium-coupled neutral amino acid symporter 1 (Q5R443; physiological direction right-to-left; by similarity); SLC6A19, Sodium-dependent neutral amino acid transporter B(0)AT1 (Q5R6J1; by similarity); SLC6A15, Sodium-dependent neutral amino acid transporter B(0)AT2 (Q5R9C2; by similarity); SLC38A7, Sodium-coupled neutral amino acid transporter 7 (Q5R9F5; by similarity); SLC38A4, Sodium-coupled neutral amino acid transporter 4 (Q5RE87; physiological direction right-to-left; by similarity)
- Xenopus laevis (African clawed frog): slc38a7, Sodium-coupled neutral amino acid transporter 7 (Q6DFE7; by similarity)
- Xenopus tropicalis (Western clawed frog) (Silurana tropicalis): slc38a2, Sodium-coupled neutral amino acid symporter 2 (Q5XH90; physiological direction right-to-left; by similarity)

Literature: PMID:16226721, PMID:10811809, PMID:11118514, PMID:16185194, PMID:33928121, PMID:11414754, PMID:12684517, PMID:15286787
